Text mining of the figure suggests these Homo sapiens genes: SLC35A3, PGM1, MPI, PMM2, GMPPA, GMPPB, ALG13, ALG5, NUS1, DHDDS, SRD5A3, DOLK, DPM1, DPM2, DPM3, MAN1B1, PRKCSH, GANAB, RFT1, ALG3, ALG6, ALG10, DDOST, STT3A, STT3B, MAGT1, TUSC3, OSTC, SSR4, SSR3, COG1, COG4, COG7, COG8, COG5, COG3, COG2, COG6, TRAPPC11, TMEM165, VMA12, SLC35A2, MGAT2, B4GALT1, SLC35C1, FCSK, GFUS, SLC39A8, ST3GAL3, ATP6AP1, ATP6AP2, ATP6V0A2, VMA22, VMA21, SLC35A1

Caption: Fig. 2. Biosynthetic pathway of N-glycans in the ER and Golgi apparatus. The CDG in which patients have been identified to date is listed in the box. This figure is a modified version of Fig. 2 from Chapter 45 of Essentials of Glycobiology, 4th Edition (https://www.ncbi.nlm.nih.gov/books/NBK579928/). CDG, congenital disorders of glycosylation; ER, endoplasmic reticulum
Paper: Mass Spectrometry as a First-Line Diagnostic Aid for Congenital Disorders of Glycosylation. Yoshinao Wada, et al. Mass Spectrom (Tokyo). 2025;14(1). PMC11808201, F2
Pathway figure: Mass Spectrometry as a First-Line Diagnostic Aid for Congenital Disorders of Glycosylation
